Organism: Homo sapiens

Regulation collected from pathway and interaction resources:
FGFR1 (Fibroblast growth factor receptor 1) acts on [this gene product] [HPRD, PhosphoPoint, Wang; PMID 12604616]
MAP3K7 (Mitogen-activated protein kinase kinase kinase 7) acts on [this gene product] [HPRD, PhosphoPoint; PMID 15277532]
AR (Androgen receptor) regulates transcription of [this gene product] [HTRIdb; PMID 20610535]
Binding partners, no direction known: EGFR [NetPath, SPIKE; PMID 18096367]

Intercellular roles and location: cell surface, intracellular, plasma membrane, plasma membrane transmembrane, receptor, receptor regulator, transmembrane, transmembrane predicted
NetPath pathways: Epidermal growth factor receptor (EGFR)

Target: IL17RD
Identifier: Q8NFM7
Protein name: Interleukin-17 receptor D